Organisms with evidence: Arabidopsis thaliana, Hordeum vulgare, Pseudomonas putida KT2440, Homo sapiens, Enterococcus gallinarum, Oryza sativa
Source: MetaCyc

Reactions in order:
1. L-serine <=> D-serine (EC 5.1.1.10, 5.1.1.18)
   enzyme: serine racemase [Arabidopsis thaliana], encoded by sr (At4g11640)
   enzyme: serine racemase [Hordeum vulgare], encoded by sr (A5HUN0)
   enzyme: serine racemase [Pseudomonas putida], encoded by alr (PP_3722); cofactors: pyridoxal 5'-phosphate; located in periplasm (sensu Gram-negative Bacteria)
   enzyme: serine racemase, gene not recorded
   enzyme: serine racemase [Homo sapiens], encoded by SRR (Q9GZT4)
   enzyme: serine racemase [Enterococcus gallinarum], encoded by vanT (Q9X3P3); cofactors: pyridoxal 5'-phosphate; inhibited by D-cycloserine (competitive)
   enzyme: serine racemase [Oryza sativa], encoded by SerR

Genes (5): sr, alr, SRR, vanT, SerR

The pathway described above is: serine racemization

Identifier: PWY-8140
Pathway class: Other Amino Acid Biosynthesis
Expected taxonomic range: Eukaryota; Archaea; Bacteria
